Dehydrongaione
KEGG compound C09660

Properties
  Formula: C15H20O3
  Exact mass: 248.1412
  Mol weight: 248.32

Classification
  Lipids > PR  Prenol lipids > PR01 Isoprenoids > PR0103 C15 isoprenoids (sesquiterpenes) > PR010302 Furanoid farnesane sesquiterpenoids
  Phytochemical compounds > Terpenoids > Sesquiterpenoids (C15) > Farnesenes

Cross-references
  CAS: 41059-84-1
  PubChem: 11850
  ChEBI: 4368
  KNApSAcK: C00003128
  J-GLOBAL: J1.473.017F
